MIBiG BGC0000536: nisin Q

Organism: Lactococcus lactis (NCBI taxon 1358)
Biosynthetic class: ribosomal, RiPP (RiPP type Lanthipeptide)
Locus: AB362350.1
Annotation: completeness unknown, quality questionable.

Compounds
nisin Q

Genes, in cluster order
nisQ (BAG71479.1; 57 aa, + strand): nisin Q precursor. predicted role: biosynthetic, additional; domains TIGR03731, mature_a
niqB (BAG71480.1; 993 aa, + strand): lantibiotic dehydratase. predicted role: biosynthetic; domains Lant_dehydr_N, Lanthipeptide_LanB_RRE, Lant_dehydr_C
niqT (BAG71481.1; 600 aa, + strand): ATP-binding cassette transporter. predicted role: transport
niqC (BAG71482.1; 413 aa, + strand): lantibiotic cyclase. predicted role: biosynthetic; domains LANC_like
niqI (BAG71483.1; 245 aa, + strand): immunity protein
niqP (BAG71484.1; 695 aa, + strand): leader peptidase. predicted role: biosynthetic, additional; domains Peptidase_S8
niqR (BAG71485.1; 228 aa, + strand): response regulator. predicted role: regulatory
niqK (BAG71486.1; 447 aa, + strand): histidine kinase. predicted role: regulatory
niqF (BAG71487.1; 225 aa, + strand): immunity protein. predicted role: transport
niqE (BAG71488.1; 242 aa, + strand): immunity protein
niqG (BAG71489.1; 214 aa, + strand): immunity protein

References: PMID 19120645